Pathway figure: Novel miR-1269b-regulated protein SVEP1 induces hepatocellular carcinoma proliferation and metastasis likely through the PI3K/Akt pathway
Paper: The novel miR-1269b-regulated protein SVEP1 induces hepatocellular carcinoma proliferation and metastasis likely through the PI3K/Akt pathway. Lu Chen, et al. Cell Death Dis. 2020 May;11(5):320. PMC7200779, F7
Text mining of the figure suggests these Homo sapiens genes: SVEP1, AKT1, AKT2, AKT3, PIK3CA, PIK3CB, PIK3CD, PIK3CG, PIK3R3, PIK3R4, PIK3R5, PIK3R6, PIK3R1, PIK3R2, MIR1269B

Caption: SVEP1 is one of the most important cell adhesion molecules as well as extracellular matrix proteins that participates in cell-cell adhesion. There are several subclones with different characteristics in HCC. Some of them are highly expressing miR-1269b which is the key cause of SVEP1 degradation. Notably, decreased expression of SVEP1 in HCC further leads to the activation of PI3K/Akt signaling pathway, which may be the potential mechanism for the recurrence and metastasis of HCC.
